Benzoate degradation in Escherichia coli SMS-3-5
Subsystem of iEcSMS35_1347, a genome-scale metabolic model of Escherichia coli SMS-3-5. It holds 1 reaction and 1 gene.

1. 3-oxoadipyl-CoA thiolase (3OXCOAT), EC 2.3.1.16, 2.3.1.174
   CoA + 3-Oxoadipyl-CoA → Acetyl-CoA + Succinyl-CoA  (cytosol)
   Genes: EcSMS35_2992